Organism: Tropheryma whipplei (strain Twist) (Whipple's bacillus)

Sub-pathway: L-seryl-tRNA(Sec) from L-serine and tRNA(Sec)
Step 1 of 1: Serine--tRNA ligase, gene serS (TWT_726), UniProt Q83FJ7, EC 6.1.1.11
  tRNA(Ser) + L-serine + ATP = L-seryl-tRNA(Ser) + AMP + diphosphate + H(+) [RHEA:12292]
  tRNA(Sec) + L-serine + ATP = L-seryl-tRNA(Sec) + AMP + diphosphate + H(+) [RHEA:42580]
  Location: Cytoplasm
  Function: Catalyzes the attachment of serine to tRNA(Ser). Is also able to aminoacylate tRNA(Sec) with serine, to form the misacylated tRNA L-seryl-tRNA(Sec), which will be further converted into selenocysteinyl-tRNA(Sec).
  Evidence for the pathway: by sequence model

Pathway: selenocysteinyl-tRNA(Sec) biosynthesis (aminoacyl-trna biosynthesis) in Tropheryma whipplei (strain Twist) (Whipple's bacillus).
